Organism: Homo sapiens
Cofactors: Magnesium
EC: 2.7.7.1; 2.7.7.18

Function:
Catalyzes the formation of NAD(+) from nicotinamide mononucleotide (NMN) and ATP. Can also use the deamidated form; nicotinic acid mononucleotide (NaMN) as substrate but with a lower efficiency. Cannot use triazofurin monophosphate (TrMP) as substrate. Also catalyzes the reverse reaction, i.e. the pyrophosphorolytic cleavage of NAD(+). For the pyrophosphorolytic activity prefers NAD(+), NADH and NAAD as substrates and degrades nicotinic acid adenine dinucleotide phosphate (NHD) less effectively. Fails to cleave phosphorylated dinucleotides NADP(+), NADPH and NAADP(+).

Reactions catalysed:
NAD + Pyrophosphate => Nicotinamide ribotide + Adenosine triphosphate
NAD <=> Nicotinamide ribotide
Nicotinic acid mononucleotide + Adenosine triphosphate => Nicotinic acid adenine dinucleotide + Pyrophosphate

Enzyme or complex: Nicotinamide mononucleotide adenylyltransferase 2 (NMNAT2, UniProt Q9BZQ4)